MNXR172743: aldose reductase

Reaction: Aldose reductase + NADPH = Enzyme-NADPH complex
Not balanced or not checked.
Compounds:
- Aldose reductase (MNXM1100140; sabiorkM:30954)
- NADPH (MNXM738702; chebi:57783), C21H26N7O17P3, charge -4, SMILES NC(=O)C1=CN([C@@H]2O[C@H](COP(=O)([O-])OP(=O)([O-])OC[C@H]3O[C@@H](N4C=NC5=C4N=CN=C5N)[C@H](OP(=O)([O-])[O-])[C@@H]3O)[C@@H](O)[C@H]2O)C=CC1
- Enzyme-NADPH complex (MNXM1100141; sabiorkM:30955)
EC numbers: 1.1.1.21 (aldose reductase)

The same reaction in each source database:
- SABIO-RK 14938: NADPH + Aldose reductase = Enzyme-NADPH complex
